HxcU HxcU putative pseudopilin (hxcU, PA0678)

Organism: Pseudomonas aeruginosa PAO1
Location: Unknown
General function: protein secretion by the type II secretion system
Specific function: protein transporter activity